Operon: tdh to kbl operon
Species: Bacillus subtilis 168
Database: SubtiWiki

Genes in order:
1. tdh (BSU_16990): L-threonine dehydrogenase
2. kbl (BSU_17000): 2-amino-3-ketobutyrate CoA ligase
